NUP54 (nucleoporin 54kDa)
Signalling relations curated in SPIKE. Organism: Homo sapiens.

Member of: Nup62 Complex (complex)
Interacts with: NUP62 (IP) [PMID 16189514]; CCDC85B (Y2H) [PMID 16189514]; AP2B1 (IP) [PMID 16189514]; APC (Y2H) [PMID 20936779]; TAF9 (IP) [PMID 16713569]